A KEGG ortholog group

[Pathways]
- Wnt signaling pathway (map04310)

[Diseases]
- Brachydactyly (H00482)
- Robinow syndrome (H00485)

[Functional classification]
- KEGG Orthology (KO) > Brite Hierarchies > Protein families: metabolism > Protein kinases
- Enzymes > 2. Transferases > 2.7  Transferring phosphorus-containing groups > 2.7.10  Protein-tyrosine kinases > 2.7.10.1  receptor protein-tyrosine kinase
- Protein kinases > Receptor tyrosine kinases (RTK) > ROR family

This ortholog is receptor tyrosine kinase-like orphan receptor 2.
KEGG ortholog K05123
Symbol: ROR2, NTRKR2
EC: 2.7.10.1

[Genes in model organisms]
- Homo sapiens (human): ROR2
- Mus musculus (house mouse): Ror2
- Caenorhabditis elegans (nematode): cam-1
- Rattus norvegicus (rat): Ror2
- Danio rerio (zebrafish): ror2

[References]
- Green JL et al. Ror receptor tyrosine kinases: orphans no more. Trends Cell Biol 18:536-44 (2008) doi:10.1016/j.tcb.2008.08.006
- Liu Y et al. Homodimerization of Ror2 tyrosine kinase receptor induces 14-3-3(beta) phosphorylation and promotes osteoblast differentiation and bone formation. Mol Endocrinol 21:3050-61 (2007) doi:10.1210/me.2007-0323
